Nitric Oxide
Danio rerio, Comparative Toxicogenomics Database, MeSH D009569

Interactions in context:
- [bisphenol A results in increased activity of NOS2 protein] which results in increased abundance of Nitric Oxide (PMID 23606268)
- [[nonylphenol co-treated with bisphenol A] results in increased activity of NOS2 protein] which results in increased abundance of Nitric Oxide (PMID 23606268)
- [nonylphenol results in increased activity of NOS2 protein] which results in increased abundance of Nitric Oxide (PMID 23606268)

Effects on cell and tissue processes:
- [Acetic Acid affects detection of oxidative stress] which results in increased abundance of Nitric Oxide, in Brain (PMID 37683694)
- Acetic Acid promotes the reaction [[Rotenone results in increased detection of oxidative stress] which results in increased abundance of Nitric Oxide], in Brain (PMID 37683694)
- [[azo rubin S co-treated with bisphenol A] results in increased detection of oxidative stress] which results in increased abundance of Nitric Oxide, in Embryo, Nonmammalian (PMID 38992409)
- Benzoic Acid inhibits the reaction [[Valproic Acid results in increased detection of oxidative stress] which results in increased abundance of Nitric Oxide], in Embryo, Nonmammalian (PMID 38888055)
- [bisphenol A results in increased detection of oxidative stress] which results in increased abundance of Nitric Oxide, in Embryo, Nonmammalian (PMID 38992409)
- [Cadmium results in increased detection of oxidative stress] which results in increased abundance of Nitric Oxide, in Brain (PMID 27642707)
- [Cadmium results in increased detection of oxidative stress] which results in increased abundance of Nitric Oxide, in Liver (PMID 27642707)
- [isoliquiritigenin results in increased detection of oxidative stress] which results in increased abundance of Nitric Oxide, in Embryo, Nonmammalian (PMID 36617718)
- [Pentylenetetrazole results in increased detection of oxidative stress] which results in increased abundance of Nitric Oxide, in Embryo, Nonmammalian (PMID 35866229)
- Rotenone inhibits the reaction [[Acetic Acid affects detection of oxidative stress] which results in increased abundance of Nitric Oxide], in Brain (PMID 37683694)
- [Rotenone results in increased detection of oxidative stress] which results in increased abundance of Nitric Oxide, in Brain (PMID 37683694)
- [Valproic Acid results in increased detection of oxidative stress] which results in increased abundance of Nitric Oxide, in Embryo, Nonmammalian (PMID 38888055)
- [2-amino-3-methylimidazo(4,5-f)quinoline results in increased inflammatory response] which results in increased abundance of Nitric Oxide, in Liver (PMID 34563632)
- 6-methoxyflavone inhibits the reaction [[lipopolysaccharide, E coli O55-B5 results in increased nitric oxide metabolic process] which results in increased abundance of Nitric Oxide], in Embryo, Nonmammalian (PMID 35272244)
- [9,10-Dimethyl-1,2-benzanthracene affects nitric oxide metabolic process] which results in increased abundance of Nitric Oxide, in Embryo, Nonmammalian (PMID 32054343)
- 9,10-Dimethyl-1,2-benzanthracene inhibits the reaction [[Methylnitrosourea affects nitric oxide metabolic process] which results in increased abundance of Nitric Oxide], in Embryo, Nonmammalian (PMID 32054343)
- Benzoic Acid inhibits the reaction [[Valproic Acid results in increased nitric oxide metabolic process] which results in increased abundance of Nitric Oxide], in Embryo, Nonmammalian (PMID 38888055)
- [bisphenol A affects nitric oxide metabolic process] which results in increased abundance of Nitric Oxide, in Embryo, Nonmammalian (PMID 36106391)
- [bisphenol A affects nitric oxide metabolic process] which results in increased abundance of Nitric Oxide (PMID 37394128)
- [bisphenol S affects nitric oxide metabolic process] which results in increased abundance of Nitric Oxide, in Body Regions (PMID 34358928)
- [Cadmium affects nitric oxide metabolic process] which results in decreased abundance of Nitric Oxide, in Liver (PMID 28458151)
- [Cadmium affects nitric oxide metabolic process] which results in decreased abundance of Nitric Oxide, in Spleen (PMID 28458151)
- dieckol inhibits the reaction [[Particulate Matter affects nitric oxide metabolic process] which results in increased abundance of Nitric Oxide], in Body Regions (PMID 33164846)
- [lipopolysaccharide, E coli O55-B5 results in increased nitric oxide metabolic process] which results in increased abundance of Nitric Oxide, in Embryo, Nonmammalian (PMID 35272244)
- [Methylnitrosourea affects nitric oxide metabolic process] which results in increased abundance of Nitric Oxide, in Embryo, Nonmammalian (PMID 32054343)
- [Particulate Matter affects nitric oxide metabolic process] which results in increased abundance of Nitric Oxide, in Body Regions (PMID 33164846)
- Quercetin inhibits the reaction [[Thioacetamide affects nitric oxide metabolic process] which results in increased abundance of Nitric Oxide], in Body Regions (PMID 34227734)
- [Thioacetamide affects nitric oxide metabolic process] which results in increased abundance of Nitric Oxide, in Body Regions (PMID 34227734)
- [Valproic Acid results in increased nitric oxide metabolic process] which results in increased abundance of Nitric Oxide, in Embryo, Nonmammalian (PMID 38888055)
